MNXR110808: trichloroethene:glutathione S-(1,2-dichlorovinyl)transferase

Reaction: S-(1,2-Dichlorovinyl)glutathione + chloride = trichloroethene + glutathione
Mass and charge balanced.
Compounds:
- S-(1,2-Dichlorovinyl)glutathione (MNXM1101882; chebi:34957), C12H17Cl2N3O6S, charge 0, SMILES N[C@@H](CCC(=O)N[C@@H](CS/C(Cl)=C\Cl)C(=O)NCC(=O)O)C(=O)O
- chloride (MNXM735978; chebi:17996), Cl, charge -1, SMILES [Cl-]
- trichloroethene (MNXM1198; chebi:16602), C2HCl3, charge 0, SMILES ClC=C(Cl)Cl
- glutathione (MNXM490899; chebi:57925), C10H16N3O6S, charge -1, SMILES [NH3+][C@@H](CCC(=O)N[C@@H](CS)C(=O)NCC(=O)[O-])C(=O)[O-]
EC numbers: 2.5.1.18 (glutathione transferase)

The same reaction in each source database:
- KEGG R07100 (trichloroethene:glutathione S-(1,2-dichlorovinyl)transferase): Trichloroethene + Glutathione <=> S-(1,2-Dichlorovinyl)glutathione + Hydrochloric acid
- ModelSEED rxn04903 (trichloroethene:glutathione S-(1,2-dichlorovinyl)transferase; R07100; Trichloroethene:glutathione R-transferase): GSH + TCE = H+ + Cl- + DCVG
- VMH HMR_7029: Reduced glutathione + Trichloroethene => S-(1,2-Dichlorovinyl)glutathione + Hydrochloric Acid
